Relations of Homo sapiens SYCP1 in Comparative Toxicogenomics Database, through Pathway Commons
This database curates links between chemicals and genes. Its gene-to-gene pairs are inferred by rule, often only because both genes are linked to the same chemical, so the cited papers may not show a direct effect.

SYCP1 has its expression controlled by INS [PMID 28628672].
SYCP1 is affected by 3-isobutyl-1-methyl-7H-xanthine [PMID 28628672]; 4,4'-sulfonyldiphenol [PMID 28628672]; 5-aza-2'-deoxycytidine [PMID 18240144]; Arsenic [PMID 25304211]; CGP 52608 [PMID 28238834]; S-(1,2-dichlorovinyl)-L-cysteine [PMID 35811015]; benzo[a]pyrene [PMID 27901495]; benzo[e]pyrene [PMID 30157460]; bisphenol F [PMID 28628672]; cetrorelix [PMID 18160741]; desogestrel [PMID 18160741]; dexamethasone [PMID 28628672]; flavone [PMID 14750173]; fonofos [PMID 22847954]; indometacin [PMID 28628672]; lipopolysaccharide [PMID 35811015]; methapyrilene [PMID 30157460]; paracetamol [PMID 22230336]; parathion [PMID 22847954]; terbufos [PMID 22847954]; testosterone enanthate [PMID 18160741]; valproic acid [PMID 24935251, 28001369, 29154799].
SYCP1 is in a complex with RORA.